Type: natural product

Targets:
Kv1.3 [KCNA3] (channel blocker, selective; pIC50 7.1; human; PMID 10213593)
Kv1.3 [KCNA3] (channel blocker, pore blocker; pKd 8.0; human; PMID 10213593)

Ligand: correolide